Organism: Streptomyces coelicolor (strain ATCC BAA-471 / A3(2) / M145)

Member: Valine dehydrogenase, gene vdh (SCO4089), UniProt Q06539, EC 1.4.1.23
  L-valine + NAD(+) + H2O = 3-methyl-2-oxobutanoate + NH4(+) + NADH + H(+) [RHEA:30763] PMID:2324704
  Regulation: Repressed in minimal medium by the presence of glucose and NH4(+), glycerol and NH4(+), or glycerol and asparagine.
  Location: Cytoplasm
  Function: Oxidative deamination of branched-chain amino acids. Oxidizes L-valine and L-alpha-aminobutyric acid efficiently, and L-isoleucine and L-leucine less efficiently. Does not act on D-valine. The catabolism of L-valine is the major source of fatty acid precursors for macrolide biosynthesis and a vital source of antibiotic precursors. Uses NAD; no activity was found with NADP.

Pathway: L-valine degradation (amino-acid degradation) in Streptomyces coelicolor (strain ATCC BAA-471 / A3(2) / M145).
